Biosynthetic pathway of the allopregnanolone from progesterone
Are Mutations in the DHRS9 Gene Causally Linked to Epilepsy? A Case Report. Francesco Calì, et al. Medicina (Kaunas). 2020 Aug;56(8):387. PMC7466289, F1

Biosynthetic pathway of the allopregnanolone from progesterone. The patient is a compound heterozygote for two mutations in the DHRS9, preventing the back oxidation of allopregnanolone to 5alpha-dihydroprogesterone (5alpha-DHP) (see text for details and discussion).
